Organism: Homo sapiens

Regulation collected from pathway and interaction resources:
1. PRKACA (cAMP-dependent protein kinase catalytic subunit alpha) inhibits [this gene product] [HPRD, HPRD-phos, PhosphoPoint, PhosphoSite, SIGNOR, iPTMnet, phosphoELM; PMID 11986331, 17322306, 18669648, 18691976, 18707149, 18767875, 19651622, 19664994, 19664995, 20068231, 4092695, 17081983, 1359877, 14991569, 23429703, 33771897, 17206380]
2. [this gene product] ([this gene product]) activates [this gene product] [DIP, HINT, HPRD, HPRD-phos, SIGNOR, iPTMnet; PMID 24332717, 27265852, 11986331, 12438317, 14523024]
3. MAPK3 (Mitogen-activated protein kinase 3) activates [this gene product] [HPRD, PhosphoNetworks, PhosphoSite, SIGNOR, iPTMnet, phosphoELM; PMID 12438317, 15890648, 17206380, 25472841]
4. MAP3K14 (Mitogen-activated protein kinase kinase kinase 14) acts on [this gene product] [HINT, IntAct, PhosphoPoint, SPIKE; PMID 14743216, 30833792, 17145710]
5. MAP3K1 (Mitogen-activated protein kinase kinase kinase 1) acts on [this gene product] [PhosphoPoint, SPIKE; PMID 14743216, 17145710]
6. MAP3K3 (Mitogen-activated protein kinase kinase kinase 3) acts on [this gene product] [PhosphoPoint, SPIKE; PMID 14743216, 17145710]
7. MAP3K7 (Mitogen-activated protein kinase kinase kinase 7) acts on [this gene product] [PhosphoPoint, SPIKE; PMID 14743216, 17145710]
8. MAPK1 (Mitogen-activated protein kinase 1) activates [this gene product] [HPRD, PhosphoNetworks, PhosphoPoint, PhosphoSite, SIGNOR, iPTMnet, phosphoELM; PMID 12438317, 15890648]
9. MAPKAPK2 (MAP kinase-activated protein kinase 2) acts on [this gene product] [phosphoELM; PMID 10659854, 11872754]
10. RIPK1 (Receptor-interacting serine/threonine-protein kinase 1) acts on [this gene product] [PhosphoPoint, SPIKE; PMID 14743216, 17145710]
11. RIPK3 (Receptor-interacting serine/threonine-protein kinase 3) acts on [this gene product] [PhosphoPoint, SPIKE; PMID 14743216, 17145710]
12. RPS6KB1 (Ribosomal protein S6 kinase beta-1) activates [this gene product] [HPRD, PhosphoSite, REACH, SIGNOR, iPTMnet, phosphoELM; PMID 23429703, 25061101]
13. CASP3 (Caspase-3) activates [this gene product] [Cui2007, HPRD, Wang; PMID 11854437]
14. DFFA (DNA fragmentation factor subunit alpha) activates (majority of sources) or inhibits [this gene product] [Cui2007, SPIKE, Wang; PMID 17353931]
15. PPP1CA (Serine/threonine-protein phosphatase PP1-alpha catalytic subunit) inhibits [this gene product] [DEPOD, HPRD, SIGNOR; PMID 4092695]
16. PPP1CB (Serine/threonine-protein phosphatase PP1-beta catalytic subunit) acts on [this gene product] [DEPOD; PMID 4092695]
17. PPP1CC (Serine/threonine-protein phosphatase PP1-gamma catalytic subunit) acts on [this gene product] [DEPOD; PMID 4092695]
18. PPP2CA (Serine/threonine-protein phosphatase 2A catalytic subunit alpha isoform) acts on [this gene product] [DEPOD, HPRD; PMID 4092695]
19. PPP2CB (Serine/threonine-protein phosphatase 2A catalytic subunit beta isoform) acts on [this gene product] [DEPOD; PMID 4092695]
20. Signalling regulators without a cited paper, each activates [this gene product]: ACTL6A, CCNT1, CCNT2, KAT2A, KAT5, MAX, MYC, RUVBL1, RUVBL2, SUPT3H, SUPT7L, TAF10, TAF12, TAF9, TRRAP [Wang]
21. Signalling regulators without a cited paper, each activates (majority of sources) or inhibits [this gene product]: CASP7 [Cui2007, Wang]
22. Signalling regulators without a cited paper, each acts on [this gene product]: PRKX, PRKY [HPRD, PhosphoSite, phosphoELM]
23. MYC (Myc proto-oncogene protein) induces transcription of [this gene product] [ENCODE-proximal, ExTRI, IntAct, RegNetwork, TFactS, TRED, TRRUST, DoRothEA confidence A; PMID 10567564, 10657901, 10931841, 11673469, 11983916, 12177005, 14519204, 17706770, 24771621, 7739536, 9111322, 9811896]
24. SP1 (Transcription factor Sp1) induces transcription of [this gene product] [ExTRI, HTRI, HTRIdb, DoRothEA confidence D; PMID 12746293, 1346130, 16675542, 7905000]
25. ESR1 (Estrogen receptor) induces transcription of [this gene product] [DoRothEA-A, ExTRI, HTRI, HTRIdb, RegNetwork, TRED, DoRothEA confidence A; PMID 12746293, 16675542]
26. AR (Androgen receptor) regulates transcription of [this gene product] [HTRIdb; PMID 20610535]
27. FOXP3 (Forkhead box protein P3) regulates transcription of [this gene product] [HTRIdb; PMID 20554955]
28. HDAC2 (Histone deacetylase 2) regulates transcription of [this gene product] [TRRUST; PMID 14559996]
29. SMARCA4 (SWI/SNF-related matrix-associated actin-dependent regulator of chromatin subfamily A member 4) induces transcription of [this gene product] [TRRUST; PMID 14559996]
30. Phosphorylation at Thr456 by MAPK3 [HPRD, KEA, PhosphoNetworks, PhosphoSite, SIGNOR, phosphoELM; PMID 12438317, 15890648]; MAPK1 [HPRD, KEA, PhosphoNetworks, PhosphoSite, SIGNOR, phosphoELM; PMID 12438317, 15890648]; MAPKAPK2 [KEA; PMID 10659854, 11872754]
31. Phosphorylation at Thr1037 by [this gene product] [HPRD, KEA, SIGNOR; PMID 11986331, 12438317]
32. Phosphorylation at Ser1406 by PRKACA [HPRD, KEA, PhosphoSite, SIGNOR, phosphoELM; PMID 11986331, 18669648, 18691976, 20068231, 4092695, 17206380]; PPP1CA [SIGNOR; PMID 4092695]; PRKX [HPRD, PhosphoSite, phosphoELM]; PRKY [HPRD, PhosphoSite, phosphoELM]
33. Phosphorylation at His1856 by PRKACA [PhosphoSite]
34. Phosphorylation at Ser1859 by PRKACA [HPRD, KEA, PhosphoSite, SIGNOR, phosphoELM; PMID 17322306, 18669648, 18691976, 18707149, 18767875, 19651622, 19664994, 19664995, 20068231, 11986331, 17081983]; RPS6KB1 [HPRD, PhosphoSite, REACH, SIGNOR, phosphoELM; PMID 23429703, 25061101]
35. Binding partners, no direction known: H1-5 [Cui2007, Wang]; MYO3A [SPIKE; PMID 12927282]; TOP2A [Cui2007, Wang]; YWHAZ [HINT, SPIKE; PMID 15161933, 35271311]

Intercellular roles and location: intracellular
SIGNOR pathways: Nucleotide Biosynthesis
NetPath pathways: Thymic stromal lymphopoietin (TSLP)

Target: CAD
Identifier: P27708
Protein name: Multifunctional protein CAD